Organism: Escherichia coli K-12 MG1655
Source: CoryneRegNet 7

Repressed targets (2):
Operon starting at b1851
  - edd (b1851), phosphogluconate dehydratase: site TCTACAATCTGCGCAAGATCA, experimental (RegulonDB)
  - eda (b1850), KHG/KDPG aldolase: site TTTTGAAACACCGGTCCAATA, experimental (RegulonDB)

Regulon: kdgR regulon
Regulator gene: b1827, DNA-binding transcriptional repressor KdgR
